MIR4659A (Homo sapiens): relations recorded in Comparative Toxicogenomics Database

MIR4659A is affected by cyclosporin A [PMID 27989131].